Lime1 (MGI:MGI:1919949)
Organism: Mus musculus
Type: Gene Ontology causal activity model

Annotated activities:
- Lime1 acts causally upstream of or within regulation of transcription by RNA polymerase II [PMID 16249387]
- Lime1 acts causally upstream of or within regulation of non-canonical NF-kappaB signal transduction [PMID 16249387]
- Lime1 acts causally upstream of or within B cell receptor signaling pathway [PMID 16249387]
- Lime1 acts causally upstream of or within regulation of MAP kinase activity [PMID 16249387]
- Lime1 acts causally upstream of or within regulation of release of sequestered calcium ion into cytosol [PMID 16249387]
- Lime1 acts causally upstream of or within regulation of phosphatidylinositol 3-kinase/protein kinase B signal transduction [PMID 16249387]
- Lime1 acts causally upstream of or within regulation of canonical NF-kappaB signal transduction [PMID 16249387]
- Lime1 has protein binding; input Plcg2 [PMID 16249387]
- Lime1 has protein binding; input Grb2 [PMID 16249387]
- Lime1 has protein kinase binding; input Lyn [PMID 16249387]
- Lime1 has protein kinase binding; input Pik3r1 [PMID 16249387]
Other statements:
- Lime1 (part of B cell receptor complex) [PMID 16249387]